Organism: Homo sapiens
Source: CPAD, pathway

Members (12):
ANXA2, CA12, CARD10, CCL20, CCN2, CCR6, IL18, MYLK, PRKCA, PROM1, SPP1, WASL

Category: p38 MAPK signaling pathway